MNXR153984: 3-oxoacyl-[acyl-carrier-protein] synthase (n-C20:0)

Reaction: 3-Oxo-veganoyl-ACP (MNXM1091920) + CO2 (MNXM13) + acyl carrier protein = Octodecanoyl-ACP (MNXM1093476) + carboxyacetyl-[acyl-carrier protein] (MNXM731937)
Not balanced or not checked.
Compounds:
- 3-Oxo-veganoyl-ACP (MNXM1091920; biggM:3ovegACP)
- CO2 (MNXM13; chebi:16526), CO2, charge 0, SMILES O=C=O
- acyl carrier protein (named as in the source reaction)
- Octodecanoyl-ACP (MNXM1093476; biggM:octACP)
- carboxyacetyl-[acyl-carrier protein] (MNXM731937; chebi:17330), C3H3O3S*, charge 0, SMILES [*]SC(=O)CC(=O)O

The same reaction in each source database:
- BiGG 3OAS200 (3-oxoacyl-[acyl-carrier-protein] synthase (n-C20:0)): Acyl carrier protein + CO2 CO2 + 3-Oxo-veganoyl-ACP = H+ + Malonyl-[acyl-carrier protein] + Octodecanoyl-ACP
